Organism: Saccharomyces cerevisiae S288C
Source: YHTP2008, clusters from affinity purification and mass spectrometry

Subunits:
CMD1
CMK1
CNA1
MYO3
MYO5
VPS13
YGL242C

Related known complex: SPB components; Actin-associated motorproteins; Calcineurin B

Complex: High-throughput cluster 53